Q810G5
Organism: Mus musculus

Receptors in cell-cell communication lists:
- Ifnar1 (Interferon alpha/beta receptor 1): listed by OmniPath ligrecextra; stimulation; PMID 21856167, 8181059, 1834641, 17174979, 7623815, 11698684, 7592797, 21854986, 7932753, 23331499, 9334213
- Ifnar2 (Interferon alpha/beta receptor 2): listed by OmniPath ligrecextra; stimulation; PMID 10984492, 10395669, 10339405, 11278538, 21856167, 11888273, 17001036, 17174979, 21854986, 7623815, 11698684, 8969169, 20496919, 8181059, 21819146, 18027911, 23331499